TRBV26 (Homo sapiens): relations recorded in Comparative Toxicogenomics Database

TRBV26 is affected by cadmium dichloride [PMID 26472689].